MNXR102660: Phytanic acid exchange

Reaction: 3,7,11,15-tetramethylhexadecanoate (MNXM731141) [side 1] = 3,7,11,15-tetramethylhexadecanoate (MNXM731141) [side 2]
Mass and charge balanced. Transport between compartments.
Compounds:
- 3,7,11,15-tetramethylhexadecanoate (MNXM731141; chebi:37257), C20H39O2, charge -1, SMILES CC(C)CCCC(C)CCCC(C)CCCC(C)CC(=O)[O-]

The same reaction in each source database:
- BiGG EX_phyt_e (Phytanic acid exchange): Phytanic acid [model boundary] = Phytanic acid [extracellular]
- BiGG HMR_3478 (HMR 3478): Phytanic acid [peroxisome] = Phytanic acid [cytosol]
- BiGG PHYTt (Fatty acid transport via diffusion): Phytanic acid [cytosol] = Phytanic acid [extracellular]
- VMH HMR_3478: phytanate [cytosol] => phytanate [peroxisome]
- VMH PHYTt: phytanate [extracellular] => phytanate [cytosol]
